# phospholipase A/thioesterase
KEGG ortholog K27360
Symbol: cut6
EC: 3.1.1.-

Functional classification
* KEGG Orthology (KO) > Not Included in Pathway or Brite > Unclassified: metabolism > Enzymes with EC numbers

Genes in model organisms
* Mycobacterium tuberculosis H37Rv: clp6

References
* Parker SK et al. Mycobacterium tuberculosis Rv3802c encodes a phospholipase/thioesterase and is inhibited by the antimycobacterial agent tetrahydrolipstatin. PLoS One 4:e4281 (2009) PMID:19169353
* West NP et al. Cutinase-like proteins of Mycobacterium tuberculosis: characterization of their variable enzymatic functions and active site identification. FASEB J 23:1694-704 (2009) PMID:19225166
